MIR155HG (Homo sapiens): relations recorded in Comparative Toxicogenomics Database
Gene-to-gene relations here were derived automatically, often by joining two papers through a shared chemical. They need not mean that one gene acts on the other.

MIR155HG controls expression of CD274 [PMID 35438468].
MIR155HG has its expression controlled by METTL14 [PMID 35438468].
MIR155HG is affected by Resveratrol [PMID 23557933]; S-(1,2-dichlorovinyl)-L-cysteine [PMID 35811015]; aristolochic acid A [PMID 33212167]; benzo[a]pyrene [PMID 27901495]; lipopolysaccharide [PMID 35438468, 35811015]; nickel atom [PMID 25583101]; nickel sulfate [PMID 22714537]; pevonedistat [PMID 24634471]; sodium arsenite [PMID 25493608]; temozolomide [PMID 31758290]; testosterone [PMID 33359661].